mannitol degradation I

Organisms with evidence: Streptococcus mutans, Escherichia coli str. K-12 substr. MG1655, Eimeria tenella, Mycoplasmoides pneumoniae M129
Source: MetaCyc

Identifier: MANNIDEG-PWY
Pathway class: mannitol degradation
Part of: superpathway of hexitol degradation (bacteria); hexitol fermentation to lactate, formate, ethanol and acetate
Linked pathways: β-D-fructofuranose 6-phosphate -> glycolysis II (from fructose 6-phosphate)
Expected taxonomic range: Bacteria; Rhodophyta; Fungi

Reactions in order:
1. D-mannitol 1-phosphate + NAD+ <=> H+ + β-D-fructofuranose 6-phosphate + NADH (EC 1.1.1.17; MANNPDEHYDROG-RXN)
   enzyme: mannitol-1-phosphate 5-dehydrogenase [Streptococcus mutans], encoded by mtlD (SMU_1182); inhibited by ATP (allosteric), β-D-fructofuranose 6-phosphate
   enzyme: mannitol-1-phosphate 5-dehydrogenase [Escherichia coli], encoded by mtlD (b3600); located in cytosol
   enzyme: mannitol-1-phosphate 5-dehydrogenase [Eimeria tenella], encoded by M1PDH (O96437); inhibited by nitrophenide (irreversible)
   enzyme: mannitol-1-phosphate 5-dehydrogenase [Mycoplasma pneumoniae], encoded by mtlD (MPN_652)

Genes (2): mtlD, M1PDH
